Organism: Homo sapiens
Location: Membrane; Single-pass type I membrane protein (Potential)
General function: Involved in binding
Specific function: Acts as a scavenger receptor for acetylated low density lipoprotein. Binds to both Gram-positive and Gram-negative bacteria and may play a role in defense against bacterial infection. When inhibited in endothelial tube formation assays, there is a marked decrease in cell-cell interactions, suggesting a role in angiogenesis. Involved in the delivery of newly synthesized CHID1/SI-CLP from the biosynthetic compartment to the endosomal/lysosomal system
Domains: Xlink (PF00193), Fasciclin (PF02469)

Associated metabolites:
Hyaluronic acid

Gene Ontology:
Function: binding; pattern binding; polysaccharide binding; glycosaminoglycan binding; hyaluronic acid binding
Process: cellular process; cell adhesion

References:
PMID 19159218, PMID 15489334, PMID 19690332, PMID 12168954, PMID 16641997, PMID 9039502, PMID 11829752, PMID 12077138, PMID 16357325

Protein: Stabilin-1 (gene STAB1, UniProt Q9NY15, HMDBP10902, locus 3p21.1); also called FEEL-1, Fasciclin, EGF-like, laminin-type EGF-like and link domain-containing scavenger receptor 1, MS-1 antigen